5 reactions in ModelSEED biochemistry, ordered through shared intermediates.

1. RXN-4301.c (rxn23920): Glycogens <=> Maltodextrins. EC 3.2.1.68
2. (1->4)-alpha-D-glucan 1-alpha-D-glucosylmutase (rxn18987): Maltodextrins <=> MALTOOLIGOSYLTREHALOSE. EC 5.4.99.15
3. 4-alpha-D-{(1->4)-alpha-D-glucano}trehalose trehalohydrolase (rxn17922): MALTOOLIGOSYLTREHALOSE <=> TRHL + Maltodextrins. EC 3.2.1.141
4. unnamed reaction (rxn44105): H2O + Glycogens <=> Maltodextrins
5. unnamed reaction (rxn45707): H2O + MALTOOLIGOSYLTREHALOSE <=> TRHL + Maltodextrins. EC 3.2.1.141

These steps belong to the MetaCyc pathway trehalose biosynthesis V.
Classes: Trehalose Biosynthesis; Organic Solute Biosynthesis; Metabolic Regulator Biosynthesis; Sugar Biosynthesis; Carbohydrate Biosynthesis